Relations of Homo sapiens ZNF761 in Comparative Toxicogenomics Database, through Pathway Commons
Gene-to-gene relations here were derived automatically, often by joining two papers through a shared chemical. They need not mean that one gene acts on the other.

ZNF761 has its expression controlled by INS [PMID 28628672].
ZNF761 is affected by 3-isobutyl-1-methyl-7H-xanthine [PMID 28628672]; Resveratrol [PMID 23557933]; acrolein [PMID 32699268]; aflatoxin M1 [PMID 30928695]; alpha-pinene [PMID 32699268]; benzo[a]pyrene [PMID 27901495]; bisphenol F [PMID 28628672]; dexamethasone [PMID 28628672]; dicrotophos [PMID 28302478]; doxorubicin [PMID 29803840]; indometacin [PMID 28628672]; ozone [PMID 32699268]; triclosan [PMID 30510588]; volatile organic compound [PMID 32699268].